CSTF1: innate immunity interactions
Curated in InnateDB. Organism: Homo sapiens.

Complex of 19 interactors (physical association). anti tag coimmunoprecipitation, epithelial cell, embryonic kidney cell line, PMID 21903422